Nafcillin
KEGG drug group DG00544

## Class
* Antibacterial
* DG01710  beta-Lactam antibiotic
* DG01713  Penicillin skeleton group
* DG01480  Penicillin
* DG01779  beta-Lactamase resistant penicillin

## Members
* D08242  Nafcillin (INN)
* D00928  Nafcillin sodium (USP)  <US>

## Comment
* ATC code: J01CF06
